# Proscillaridin
KEGG compound C12816

[Properties]
  Formula: C30H42O8
  Exact mass: 530.288
  Mol weight: 530.6497

[Classification]
  Compounds with biological roles > Steroids > 24-Carbon atoms > Bufanolide derivatives
  Glycosides > O-glycosides > Cardiac glycosides

[Comment]
  Same as: D01379

[Cross-references]
  CAS: 466-06-8
  PubChem: 583205
